MNXR165782: leghemoglobin reductase

Reaction: 2 Fe(III)-[leghemoglobin] + NADH = 2 Fe(II)-[leghemoglobin] + NAD(+)
Not balanced or not checked.
Compounds:
- Fe(III)-[leghemoglobin] (MNXM1090735; rheaG:13792)
- NADH (MNXM10; chebi:57945), C21H27N7O14P2, charge -2, SMILES NC(=O)C1=CN([C@@H]2O[C@H](COP(=O)([O-])OP(=O)([O-])OC[C@H]3O[C@@H](N4C=NC5=C4N=CN=C5N)[C@H](O)[C@@H]3O)[C@@H](O)[C@H]2O)C=CC1
- Fe(II)-[leghemoglobin] (MNXM1090736; rheaG:13793)
- NAD(+) (MNXM8; chebi:57540), C21H26N7O14P2, charge -1, SMILES NC(=O)C1=CC=C[N+]([C@@H]2O[C@H](COP(=O)([O-])OP(=O)([O-])OC[C@H]3O[C@@H](N4C=NC5=C4N=CN=C5N)[C@H](O)[C@@H]3O)[C@@H](O)[C@H]2O)=C1
EC numbers: 1.6.2.6 (leghemoglobin reductase)

The same reaction in each source database:
- Rhea 16161: 2 Fe(III)-[leghemoglobin] + NADH = 2 Fe(II)-[leghemoglobin] + NAD(+) + H(+)
